# Ataxia, intention tremor, and hypotonia syndrome
KEGG disease H02552
Category: Nervous system disease

Ataxia, intention tremor, and hypotonia syndrome (ATITHS) is a childhood-onset ataxia syndrome. It has been suggested that heterozygous, loss-of-function variants in POU4F1 cause this disease. POU4F1 is expressed in the developing nervous system.

[Genes]
- POU4F1 (POU class 4 homeobox 1)

[Classification]
- Human diseases in ICD-11 classification > 08 Diseases of the nervous system > Movement disorders > 8A03  Ataxic disorders

[Cross-references]
- ICD-11: 8A03.1Y
- OMIM: 619352

[References]
- Webb BD et al. Haploinsufficiency of POU4F1 causes an ataxia syndrome with hypotonia and intention tremor. Hum Mutat 42:685-693 (2021) doi:10.1002/humu.24201
- Xiang M et al. Targeted deletion of the mouse POU domain gene Brn-3a causes selective loss of neurons in the brainstem and trigeminal ganglion, uncoordinated limb movement, and impaired suckling. Proc Natl Acad Sci U S A 93:11950-5 (1996) PMID:8876243
